Type: small molecule
Organism: Homo sapiens

Curated causal relations that act on it:
- ECHS1 (Enoyl-CoA hydratase, mitochondrial) up-regulates the quantity of [this small molecule] by chemical modification.
  Evidence (PMID 40804397; Homo sapiens): The ECHS1 (short-chain enoyl-CoA hydratase 1) gene is critical for mitochondrial fatty acid β-oxidation and branched-chain amino acid metabolism. In particular, enzymatic assays and molecular characterization from the late 20th to early 21st century confirmed that ECHS1 catalyzes the hydration of short-chain enoyl-CoA, a key step in mitochondrial β-oxidation, essential for metabolic stability.
- trans-oct-2-enoyl-CoA(4-) (small molecule) up-regulates the quantity of [this small molecule] as its precursor.
  Evidence (PMID 40804397; Homo sapiens): The ECHS1 (short-chain enoyl-CoA hydratase 1) gene is critical for mitochondrial fatty acid β-oxidation and branched-chain amino acid metabolism. In particular, enzymatic assays and molecular characterization from the late 20th to early 21st century confirmed that ECHS1 catalyzes the hydration of short-chain enoyl-CoA, a key step in mitochondrial β-oxidation, essential for metabolic stability.
- HADH (Hydroxyacyl-coenzyme A dehydrogenase, mitochondrial) down-regulates the quantity of [this small molecule] by chemical modification.
  Evidence (PMID 16176262; Homo sapiens): 3-Hydroxyacyl-CoA dehydrogenase (HAD) functions in mitochondrial fatty acid beta-oxidation by catalyzing the oxidation of straight chain 3-hydroxyacyl-CoAs.

Regulated entity: (S)-3-hydroxyoctanoyl-CoA
Identifier: CHEBI:28632